seratrodast
organism not stated, Comparative Toxicogenomics Database, MeSH C060230

Interactions in context:
- seratrodast binds to and results in decreased activity of TBXA2R protein (PMID 9707209)
